ARPC2 (Homo sapiens): relations recorded in Comparative Toxicogenomics Database

ARPC2 is affected by 1-chloro-2,4-dinitrobenzene; 4,4'-sulfonyldiphenol [PMID 34186270]; Arsenic [PMID 21291286]; CD437 [PMID 12958071]; Delta(9)-tetrahydrocannabinol [PMID 32103029]; aflatoxin B1 [PMID 27153756]; all-trans-retinoic acid [PMID 33167477]; benzo[a]pyrene [PMID 32234424]; bisphenol A [PMID 29275510, 31675489, 33221593, 34186270, 35999755, 37567409]; bisphenol F [PMID 34186270]; cadmium dichloride [PMID 24527689]; carmustine [PMID 15980968]; chloropicrin [PMID 26352163]; cisplatin [PMID 27392435]; cobalt dichloride [PMID 19320972]; cyclosporin A [PMID 20106945, 25562108]; disodium selenite [PMID 18175754]; diuron [PMID 35967413]; doxorubicin [PMID 29803840]; fonofos [PMID 22847954]; genistein [PMID 22228119]; ionomycin [PMID 15477007]; ivermectin [PMID 32959892]; lead(0) [PMID 37386098]; methylparaben [PMID 31745603].
ARPC2 is affected by nickel sulfate [PMID 16780908]; parathion [PMID 22847954]; phorbol 13-acetate 12-myristate [PMID 15477007]; pyrrolidine dithiocarbamate [PMID 15477007]; ribonucleotide; terbufos [PMID 22847954]; valproic acid [PMID 23179753, 29154799].